Pathway: glycerol degradation via glycerol kinase pathway
Organism: Brachyspira hyodysenteriae (strain ATCC 49526 / WA1)

Class: Polyol metabolism

Sub-pathway: sn-glycerol 3-phosphate from glycerol
Step 1 of 1: Glycerol kinase, gene glpK (BHWA1_01960), UniProt C0QVC0, EC 2.7.1.30
  glycerol + ATP = sn-glycerol 3-phosphate + ADP + H(+) [RHEA:21644]
  Regulation: Inhibited by fructose 1,6-bisphosphate (FBP).
  Evidence for the pathway: by sequence model
